phosphatidylcholine biosynthesis VI

Source: MetaCyc pathway diagram

Processes:
1. a CDP-diacylglycerol + choline => CMP + H+ + a phosphatidylcholine
   catalysed by: Pcs

Identifier: PWY-6826
